Relations of Homo sapiens ATP1B4 in HumanCyc, through Pathway Commons
The pairs below are inferred automatically from reactions and complexes. Any citations are for those, not for the pair itself.

ATP1B4 catalyses a step that follows the step catalysed by SLC24A1.
ATP1B4 catalyses a step that precedes the step catalysed by SLC24A1.
ATP1B4 controls transport of the chemical potassium(1+) [PMID 8833915, 9159180, 10456317].